Organism: Saccharomyces cerevisiae S288C
Source: YHTP2008, clusters from affinity purification and mass spectrometry

Subunits:
- ACC1
- CCT5

Related known complex: Chaperonine containing T-complex TRiC (TCP RING Complex)

Complex: High-throughput cluster 397